Pathway figure: TypiCal but DeliCate Ca++re: Dissecting the Essence of Calcium Signaling Network as a Robust Response Coordinator of Versatile Abiotic and Biotic Stimuli in Plants
Paper: TypiCal but DeliCate Ca++re: Dissecting the Essence of Calcium Signaling Network as a Robust Response Coordinator of Versatile Abiotic and Biotic Stimuli in Plants. Neelesh Patra, et al. Front Plant Sci. 2021;12:752246. PMC8655846, F2
Automatic matches of the figure's words to Homo sapiens gene names (unchecked): CBL, ERF, MYB, RAB18

Caption: Illustrative representation of crosstalk among Ca2+signaling components under drought-stressed condition, Drought stress-mediated [Ca2+]cyt fluctuations activate Ca2+-interacting partners and provide response against the stress through varying mechanisms like CaM- and CAMTA-mediated gene expressions through several TFs conferring drought tolerance, CBL-CIPK interaction controls water loss through stomatal closure, PYR/PYL/RCAR regulates ABA pathway critical in stress-management. The solid arrow represents direct activation; the dotted arrow represents indirect activation via some intermediates. CaM, calmodulins; CAMTA, calmodulin-binding transcription activators; CIPK, CBL-interacting protein kinases.
